PHC3
Organism: Homo sapiens

Complexes listed under this subunit:
- PHC3 x5 [PDB; PDB:4pzo, PDB:4pzn]